Category: IL2
Organism: Homo sapiens
Source: CellChatDB, pathway

Members (7):
IL15, IL2, IL21, IL4, IL7, IL9, TSLP